A lipid-related gene of Arabidopsis thaliana (LIPID MAPS Proteome Database).

Disruption Phenotype: No visible phenotype under normal growth conditions, but mutant plants have increased levels of C29 alkane and reduced levels of C31 alkane in the rosette leaf wax. {ECO:0000269 PubMed:22930748, ECO:0000269 PubMed:23384041}.
Function: Involved in biosynthesis of the epicuticular wax. Plays a role in very-long-chain fatty acid (VLCFA) biosynthesis and is required for C30 fatty acid elongation in leaf. Despite its classification as a BAHD acyltransferase based on sequence homology, CER26 does not seem to share the catalytic mechanism of the members of the BAHD family. {ECO:0000269 PubMed:22930748, ECO:0000269 PubMed:23384041}.
Similarity: Belongs to the plant acyltransferase family. {ECO:0000305}.
Subcellular Location: Cytoplasm, cytosol {ECO:0000269 PubMed:23384041}.
Tissue Specificity: Highly expressed in leaves. {ECO:0000269 PubMed:22930748, ECO:0000269 PubMed:23384041}.
GO function: transferase activity, transferring acyl groups other than amino-acyl groups (IEA)
GO process: cell wall organization (IEA); very long-chain fatty acid biosynthetic process (IMP); wax biosynthetic process (IMP)
GO component: cytosol (IDA)
Domains: Chloramphenicol acetyltransferase-like domain; Transferase

Together, these records describe AT4G13840, HXXXD-type acyl-transferase-like protein (Arabidopsis thaliana).